Chelidonic acid
KEGG compound C08476
Also called: 4-Oxo-4H-pyran-2,6-dicarboxylic acid

Properties:
- Formula: C7H4O6
- Exact mass: 184.0008
- Mol weight: 184.10

Classification:
- Phytochemical compounds > Polyketides > Pyrones > Monocyclic gamma-pyrones

Cross-references:
- CAS: 99-32-1
- PubChem: 10669
- KNApSAcK: C00001304
- PDB-CCD: HLD[PDBj]
- NIKKAJI: J4.968I
